2,7,4'-Trihydroxyisoflavanone (cpd11233) in ModelSEED biochemistry

formula C15H12O5, charge 0, mass 272.0; SMILES O=C1c2ccc(O)cc2O[C@@H](O)[C@@H]1c1ccc(O)cc1; InChIKey YACUBWOKTPOMNW-UKRRQHHQSA-N

Synonyms: (2R,3S)-2,4',7-trihydroxyisoflavanone; (2R,3S)-2,7-dihydroxy-3-(4-hydroxyphenyl)-2,3-dihydro-4H-chromen-4-one; 2,4',7-trihydroxyisoflavanone; 2-hydroxyisoflavanone

KEGG C15567; MetaCyc 2-HYDROXYISOFLAVANONE; ChEBI 63325

Formed in:
- 2 NADPH + O2 + 3 H+ + 7,4'-Dihydroxyflavone => H2O + 2 NADP + 2,7,4'-Trihydroxyisoflavanone (rxn07528, EC 1.14.13.86)
- 2,7-Dihydroxy-4'-methoxyisoflavanone => 2,7,4'-Trihydroxyisoflavanone (rxn07536)
- NADPH + O2 + H+ + Liquiritigenin => H2O + NADP + 2,7,4'-Trihydroxyisoflavanone (rxn07591, EC 1.14.13.136, 1.14.13.86)
- O2 + Liquiritigenin + Reduced flavin <=> H2O + H+ + 2,7,4'-Trihydroxyisoflavanone + Flavin (rxn44918)
- O2 + Liquiritigenin + reduced [NADPH--hemoprotein reductase] <=> H2O + H+ + 2,7,4'-Trihydroxyisoflavanone + oxidized [NADPH--hemoprotein reductase] (rxn50024)
Consumed in:
- 2,7,4'-Trihydroxyisoflavanone => H2O + H+ + Daidzein (rxn05065, EC 4.2.1.105)
- S-Adenosyl-L-methionine + 2,7,4'-Trihydroxyisoflavanone <=> S-Adenosyl-homocysteine + H+ + 2,7-Dihydroxy-4'-methoxyisoflavanone (rxn14192, EC 2.1.1.212)